MNXR131092: Mn(2+)-dependent ADP-ribose/CDP-alcohol diphosphatase

Reaction: CMP (MNXM1103302) + phosphoethanolamine (MNXM187) + 2 H(+) (MNXM1) = CDP-ethanolamine (MNXM1103456) + H2O (WATER)
Mass and charge balanced.
Compounds:
- CMP (MNXM1103302; chebi:60377), C9H12N3O8P, charge -2, SMILES NC1=NC(=O)N([C@@H]2O[C@H](COP(=O)([O-])[O-])[C@@H](O)[C@H]2O)C=C1
- phosphoethanolamine (MNXM187; chebi:58190), C2H7NO4P, charge -1, SMILES [NH3+]CCOP(=O)([O-])[O-]
- H(+) (MNXM1; mnx:PROTON), H, charge 1, SMILES [H+]
- CDP-ethanolamine (MNXM1103456; chebi:57876), C11H19N4O11P2, charge -1, SMILES NC1=NC(=O)N([C@@H]2O[C@H](COP(=O)([O-])OP(=O)([O-])OCC[NH3+])[C@@H](O)[C@H]2O)C=C1
- H2O (WATER; mnx:WATER), H2O, charge 0, SMILES [H]O[H]
EC numbers: 3.1.4; 3.6.1.53 (Mn(2+)-dependent ADP-ribose/CDP-alcohol diphosphatase)

The same reaction in each source database:
- SABIO-RK 12118: H2O + CDPethanolamine = CMP + Ethanolamine phosphate
